LACT (cpd00208) in ModelSEED biochemistry

formula C12H22O11, charge 0, mass 342.0; SMILES OC[C@H]1O[C@@H](O[C@H]2[C@H](O)[C@@H](O)C(O)O[C@@H]2CO)[C@H](O)[C@@H](O)[C@H]1O; InChIKey GUBGYTABKSRVRQ-QKKXKWKRSA-N

Synonyms: (+)-lactose; (Gal)1 (Glc)1; 1-beta-D-Galactopyranosyl-4-D-glucopyranose; 1-beta-D-Galactopyranosyl-4-alpha-D-glucopyranose; 4-(beta-D-galactosido)-D-glucose; 4-O-beta-D-galactopyranosyl-D-glucose; Anhydrous lactose; CPD-15972

KEGG C00243, C06373, G10504; MetaCyc Alpha-lactose, CPD-15972, LACTOSE; ChEBI 17716; BiGG lcts

Formed in:
- D-Glucose + UDP-galactose <=> UDP + H+ + LACT (rxn00356, EC 2.4.1.22)
- H2O + Lactose-6-phosphate <=> Phosphate + LACT (rxn01228, EC 3.2.1.23)
- H2O [inside] + ATP [inside] + LACT [outside] => ADP [inside] + Phosphate [inside] + H+ [inside] + LACT [inside] (rxn05598, EC 3.6.3.18)
- H+ [outside] + LACT [inside] <=> H+ [inside] + LACT [outside] (rxn08779)
- LACT [inside] <=> LACT [outside] (rxn08780)
- H+ [outside] + LACT [outside] <=> H+ [inside] + LACT [inside] (rxn08781)
- UDP-galactose + beta-D-Glucose <=> UDP + H+ + LACT (rxn15570, EC 2.4.1.22)
- UDP-galactose + alpha-D-Glucose <=> UDP + H+ + LACT (rxn15571, EC 2.4.1.22)
- H2O + Lacto-N-tetraose <=> LACT + Lacto-N-biose (rxn39487, EC 3.2.1.140)
- D-Glucose + UDP-D-galactopyranose <=> UDP + H+ + LACT (rxn48062, EC 2.4.1.22)
- H2O + N-acetyl-alpha-neuraminosyl-(2->3)-beta-D-galactosyl-(1->4)-D-glucose => LACT + Neu5Ac (rxn55728)
- H2O + beta-D-galactosyl-(1->4)-beta-D-glucosyl-(1<->1)-ceramide <=> LACT + an N-acyl-sphingoid base (rxn55890)
- H2O + 3'-sialyllactose => LACT + Neu5Ac (rxn59914)
- H2O + 6'-sialyllactose => LACT + Neu5Ac (rxn60478)
Consumed in:
- H2O + LACT => D-Glucose + Galactose (rxn00816, EC 3.2.1.108, 3.2.1.23)
- FAD + LACT <=> FADH2 + 3-Ketolactose (rxn01229, EC 1.1.99.13)
- LACT + Protein N-pros-phosphohistidine <=> Lactose-6-phosphate + Protein histidine (rxn06677, EC 2.7.1.69)
- Phosphoenolpyruvate [inside] + LACT [outside] => Pyruvate [inside] + Lactose-6-phosphate [inside] (rxn10865)
- LACT <=> beta-Lactose (rxn11290)
- LACT + A <=> 3-Ketolactose + AH2 (rxn14171, EC 1.1.99.13)
- H2O + LACT <=> Galactose + alpha-D-Glucose (rxn15230, EC 3.2.1.108, 3.2.1.23)
- H2O + LACT => beta D-Galactose + alpha-D-Glucose (rxn15582, EC 3.2.1.108, 3.2.1.23)
- H2O + LACT => beta-D-Glucose + beta D-Galactose (rxn15588, EC 3.2.1.108, 3.2.1.23)
- LACT + Acceptor <=> 3-Ketolactose + Donor-H2 (rxn20021, EC 1.1.99.13)
- H+ + LACT + Protein-3-phospho-L-histidines <=> Lactose-6-phosphate + Protein-Histidines (rxn20022, EC 2.7.1.69)
- LACT <=> allolactose (rxn26312, EC 3.2.1.-, 5.4.1.-)
- H2O + LACT <=> beta-D-Glucose + Galactose (rxn30623)
- H+ [inside] + LACT [outside] + PTSH-PHOSPHORYLATED [inside] <=> Lactose-6-phosphate [inside] + Protein-Histidines [inside] (rxn42399, EC 2.7.1.207)
- LACT + Alpha-D-Galactosides <=> Alcohols + alpha-D-Galp-(1->4)-beta-D-Galp-(1->4)-D-Glcp (rxn45761)
- H2O + LACT => D-Glucose + beta D-Galactose (rxn46145, EC 3.2.1.108)
- LACT <=> 4-O-beta-D-galactopyranosyl-D-mannose (rxn48147)
- LACT [outside] + N(pros)-phospho-L-histidyl-[protein] [inside] <=> Lactose-6-phosphate [inside] + L-histidyl-[protein] [inside] (rxn51542)
- LACT + GDP-beta-L-fucose <=> GDP + H+ + beta-D-galactosyl-(1->4)-[alpha-L-fucosyl-(1->3)]-D-glucose (rxn55355)
- LACT + 2 Cytochromes-C-Oxidized <=> 2 H+ + 3-Ketolactose + 2 Cytochromes-C-Reduced (rxn60723)